Chondroitin 4-sulfate (cpd11716) in ModelSEED biochemistry

formula C14H19NO14R2S, charge -2, mass 461.0

Synonyms: Chondroitin 4'-sulfate; Chondroitin sulfate A; DS-18; DWA-2; chondroitin 4'-sulfate; delta-Di-4S

KEGG C00634, G00353, G00872

Formed in:
- 3-phosphoadenylylsulfate + Chondroitin <=> Adenosine 3-5-bisphosphate + H+ + Chondroitin 4-sulfate (rxn06114, EC 2.8.2.5)
- H2O + (GalNAc)2(GlcA)1(S)1 <=> Chondroitin 4-sulfate + GalNAc (rxn39878)
- H2O + (GalNAc)2(GlcA)1(S)2 <=> Chondroitin 4-sulfate + N-Acetylgalactosamine 4-sulfate (rxn39879)
- 3-phosphoadenylylsulfate + chondroitin beta-D-glucuronate <=> Adenosine 3-5-bisphosphate + H+ + Chondroitin 4-sulfate (rxn49032)
Consumed in:
- Chondroitin 4-sulfate <=> dermatan 4'-sulfate (rxn49387)
- 3-phosphoadenylylsulfate + Chondroitin 4-sulfate <=> Adenosine 3-5-bisphosphate + H+ + chondroitin 4',6'-bissulfate (rxn53679)